Pathway figure: Lactylation, a Novel Metabolic Reprogramming Code: Current Status and Prospects
Paper: Lactylation, a Novel Metabolic Reprogramming Code: Current Status and Prospects. An-Na Chen, et al. Front Immunol. 2021;12:688910. PMC8222712, F1
Text mining of the figure suggests these Homo sapiens genes: ALDOA, PAM, MTOR, CD44, TAM, ARG1, CCL5, CD1A, MYC
Text mining of the figure suggests these Mus musculus genes: Aldoa, Pam, fa, Acc, oh, Mtor, Cd44, Arg1, Ccl5, Myc

Caption: Lactate metabolism is implicated in the tumor microenvironment. (A) The main biochemical players in lactate generation: the glycolytic pathway and OXPHOS. (B) Role of lactate in the TME, including tumor, stromal, immune cells, blood vessels and cellular metabolites such as lactate. As a consequence of the Warburg effect and the lactate shuttle, lactate accumulation induces acidosis, angiogenesis, immunosuppression, and tumor cell proliferation and survival.
